Organism: Chromobacterium violaceum (strain ATCC 12472 / DSM 30191 / JCM 1249 / CCUG 213 / NBRC 12614 / NCIMB 9131 / NCTC 9757 / MK)

Sub-pathway: 1-deoxy-D-xylulose 5-phosphate from D-glyceraldehyde 3-phosphate and pyruvate
Step 1 of 1: 1-deoxy-D-xylulose-5-phosphate synthase, gene dxs (CV_2692), UniProt Q7NUK5, EC 2.2.1.7
  D-glyceraldehyde 3-phosphate + pyruvate + H(+) = 1-deoxy-D-xylulose 5-phosphate + CO2 [RHEA:12605]
  Cofactors: Mg(2+), thiamine diphosphate
  Evidence for the pathway: by sequence model

Pathway: 1-deoxy-D-xylulose 5-phosphate biosynthesis (metabolic intermediate biosynthesis) in Chromobacterium violaceum (strain ATCC 12472 / DSM 30191 / JCM 1249 / CCUG 213 / NBRC 12614 / NCIMB 9131 / NCTC 9757 / MK).
